SNW1: innate immunity interactions
Curated in InnateDB. Organism: Homo sapiens.

BMI1 physically associates with SNW1 (physical association). coimmunoprecipitation, epithelial cell, prostate gland, PMID 24457600
SUZ12 physically associates with SNW1 (physical association). anti bait coimmunoprecipitation, epithelial cell, prostate gland, PMID 24457600
VDR physically associates with SNW1 (physical association). far western blotting, epithelial cell, ovary cell line, PMID 9632709
VDR physically associates with SNW1 (physical association). pull down, PMID 9632709
Vdr physically associates with SNW1 (physical association). pull down, PMID 12529369
Vdr physically associates with SNW1 (physical association). two hybrid, PMID 12529369